Staphylococcus aureus N315 (BioModels MODEL2007150001): Terpenoid backbone biosynthesis
Organism: Staphylococcus aureus
15 reactions and 12 genes.
The model assigns no subsystems; reactions are grouped by the KEGG pathway of their KEGG reaction, so a group may be only a fragment of its pathway.

- (R)-Mevalonate + CoA + 2 NADP+ ⇌ (S)-3-Hydroxy-3-methylglutaryl-CoA + 2 NADPH + 2 H+ in the cytosol. (R)-Mevalonate:NADP+ oxidoreductase (CoA acylating) (EC 1.1.1.34), no gene assigned.
- (R)-Mevalonate + CoA + 2 NAD+ ⇌ (S)-3-Hydroxy-3-methylglutaryl-CoA + 2 NADH + H+ in the cytosol. (R)-Mevalonate:NAD+ oxidoreductase (CoA-acetylating) (EC 1.1.1.88), encoded by SA2333.
- (S)-3-Hydroxy-3-methylglutaryl-CoA + CoA ⇌ Acetyl-CoA + H2O + Acetoacetyl-CoA in the cytosol. (S)-3-Hydroxy-3-methylglutaryl-CoA acetoacetyl-CoA-lyase (EC 2.3.3.10), encoded by SA2334.
- 2 Acetyl-CoA ⇌ CoA + Acetoacetyl-CoA in the cytosol. Acetyl-CoA:acetyl-CoA C-acetyltransferase (EC 2.3.1.9, 2.3.1.16), encoded by SA0342 or SA0534 or SA0223.
- 4-(Cytidine 5'-diphospho)-2-C-methyl-D-erythritol + ATP ⇌ 2-Phospho-4-(cytidine 5'-diphospho)-2-C-methyl-D-erythritol + ADP in the cytosol. ATP: 4-(Cytidine 5'-diphospho)-2-C-methyl-D-erythritol (EC 2.7.1.148), encoded by SA0453.
- 2-Phospho-4-(cytidine 5'-diphospho)-2-C-methyl-D-erythritol ⇌ 2-C-Methyl-D-erythritol 2,4-cyclodiphosphate + CMP in the cytosol. 2-Phospho-4-(cytidine 5'-diphospho)-2-C-methyl-D-erythritol (EC 4.6.1.12), no gene assigned.
- ATP + (R)-Mevalonate ⇌ ADP + (R)-5-Phosphomevalonate in the cytosol. ATP:(R)-mevalonate 5-phosphotransferase (EC 2.7.1.36), encoded by SA0547.
- ATP + (R)-5-Phosphomevalonate ⇌ ADP + (R)-5-Diphosphomevalonate in the cytosol. ATP:(R)-5-phosphomevalonate phosphotransferase (EC 2.7.4.2), encoded by SA0549.
- ATP + (R)-5-Diphosphomevalonate ⇌ ADP + Orthophosphate + Isopentenyl diphosphate + CO2 in the cytosol. ATP:(R)-5-diphosphomevalonate carboxy-lyase (dehydrating) (EC 4.1.1.33), encoded by SA0548.
- Dimethylallyl diphosphate + Isopentenyl diphosphate ⇌ Diphosphate + Geranyl diphosphate in the cytosol. Dimethylallyl-diphosphate:isopentenyl-diphosphate (EC 2.5.1.1), encoded by SA1352.
- Geranyl diphosphate + Isopentenyl diphosphate ⇌ Diphosphate + trans,trans-Farnesyl diphosphate in the cytosol. Geranyl-diphosphate:isopentenyl-diphosphate geranyltrans-transferase (EC 2.5.1.10), encoded by SA1352.
- trans,trans-Farnesyl diphosphate + Isopentenyl diphosphate ⇌ Diphosphate + Geranylgeranyl diphosphate in the cytosol. trans,trans-Farnesyl-diphosphate:isopentenyl-diphosphate (EC 2.5.1.29), encoded by SA1352.
- Geranylgeranyl diphosphate + H+ + 3 NADPH ⇌ Phytyl diphosphate + 3 NADP+ in the cytosol. rxn01487 (EC 1.3.1.83), no gene assigned.
- trans,trans,cis-Geranylgeranyl diphosphate + 7 Isopentenyl diphosphate ⇌ di-trans,poly-cis-Undecaprenyl diphosphate + 7 Diphosphate in the cytosol. di-trans,poly-cis-Decaprenyl-diphosphate:isopentenyl-diphosphate (EC 2.5.1.31), encoded by SA1103.
- Isopentenyl diphosphate ⇌ Dimethylallyl diphosphate in the cytosol. Isopentenyl-diphosphate delta3-delta2-isomerase (EC 5.3.3.2), encoded by SA2136.

Genes: SA2333, SA0342, SA0534, SA0223, SA2334, SA1352, SA1103, SA0453, SA0549, SA0548, SA2136, SA0547